MNXR129587: aryl-alcohol oxidase

Reaction: 3-fluorobenzyl alcohol + O2 = 3-fluoro-benzaldehyde + H2O2
Mass and charge balanced.
Compounds:
- 3-fluorobenzyl alcohol (MNXM163843; chebi:156103), C7H7FO, charge 0, SMILES OCC1=CC(F)=CC=C1
- O2 (MNXM735438; chebi:15379), O2, charge 0, SMILES O=O
- 3-fluoro-benzaldehyde (MNXM36451; chebi:156102), C7H5FO, charge 0, SMILES O=CC1=CC(F)=CC=C1
- H2O2 (MNXM732620; chebi:16240), H2O2, charge 0, SMILES [H]OO[H]
EC numbers: 1.1.3.7 (aryl-alcohol oxidase)

The same reaction in each source database:
- SABIO-RK 10284: O2 + m-Fluorobenzyl alcohol = H2O2 + m-Fluorobenzaldehyde
